streptovaricin biosynthetic gene cluster from Streptomyces spectabilis (MIBiG BGC0001785)

Organism: Streptomyces spectabilis (NCBI taxon 68270)
Biosynthetic class: PKS
Locus: KY593296.1
Annotation: completeness unknown, quality questionable.

Compounds
- streptovaricin: C40H51NO14, 769.3310 Da; SMILES C[C@@H]1/C=C\C=C(\C(=O)NC2=C(C(=C3C(=C(C(=C4C3=C(/C(=C/[C@@]([C@@H]([C@H]([C@H]([C@@H]([C@@H]([C@@H]([C@@H]1O)C)O)C(=O)OC)O)C)O)(C)O)/C)OCO4)C)O)C2=O)OC(=O)C)C)/C; bioactivity: antibacterial

Genes, in cluster order
- stvA1 (ASZ00129.1): acetyltransferase
- ASZ00130.1: arylsulfatase
- ASZ00131.1: hypothetical protein
- ASZ00132.1: 6-phosphogluconate dehydrogenase. predicted role: biosynthetic, additional
- ASZ00133.1: acetyl xylan esterase. predicted role: biosynthetic, additional; domains Peptidase_S9
- ASZ00134.1: peptidase
- ASZ00135.1: membrane protein
- ASZ00136.1: ferric iron reductase
- ASZ00137.1: glycosyl transferase. predicted role: biosynthetic, additional; domains Glycos_transf_1
- ASZ00138.1: glucose-1-phosphate adenylyltransferase. predicted role: biosynthetic, additional; domains NTP_transf_3
- stvO1 (ASZ00139.1): NADH-dependent dehydrogenase. predicted role: biosynthetic, additional
- stvO2 (ASZ00140.1): oxidoreductase. predicted role: biosynthetic, additional
- stvO3 (ASZ00141.1): NADPH-dependent reductase
- stvP1 (ASZ00142.1): cytochrome P450. predicted role: biosynthetic, additional; domains p450
- stvM1 (ASZ00143.1): type 11 methyltransferase. predicted role: biosynthetic, additional; domain order oMT
- stvP2 (ASZ00144.1): cytochrome P450. predicted role: biosynthetic, additional; domains p450
- stvA2 (ASZ00145.1): acyltransferase PapA5. domain order Condensation_DCL
- stvP3 (ASZ00146.1): cytochrome P450. predicted role: biosynthetic, additional; domains p450
- stvA (ASZ00147.1): polyketide synthase. predicted role: biosynthetic; domain order CAL_domain - PKS_PP - PKS_KS(Modular-KS) - PKS_AT - PKS_DH - PKS_KR - ACP - PKS_KS(Modular-KS) - PKS_AT - PKS_DH - PKS_PP - PKS_KS(Modular-KS) - PKS_AT - PKS_KR - PKS_PP - PKS_Docking_Cterm
- stvB (ASZ00148.1): polyketide synthase. predicted role: biosynthetic; domain order PKS_KS(Modular-KS) - PKS_AT - PKS_DH - PKS_KR - PKS_PP - PKS_KS(Modular-KS) - PKS_AT - PKS_DH - PKS_KR - PKS_PP - PKS_Docking_Cterm
- stvC (ASZ00149.1): polyketide synthase. predicted role: biosynthetic; domain order PKS_KS(Modular-KS) - PKS_AT - PKS_DH - PKS_KR - ACP - PKS_KS(Modular-KS) - PKS_AT - PKS_DH - PKS_KR - ACP - PKS_Docking_Cterm
- stvD (ASZ00150.1): polyketide synthase. predicted role: biosynthetic; domain order PKS_Docking_Nterm - PKS_KS(Modular-KS) - PKS_AT - PKS_DH - PKS_KR - ACP - PKS_Docking_Cterm
- stvE (ASZ00151.1): polyketide synthase. predicted role: biosynthetic; domain order PKS_Docking_Nterm - PKS_KS(Modular-KS) - PKS_AT - PKS_DH - PKS_KR - ACP - PKS_KS(Modular-KS) - PKS_AT - PKS_DH - PKS_KR - PKS_PP
- stvF (ASZ00152.1): amide synthase
- stvG (ASZ00153.1): 3-dehydroquinate synthase. predicted role: biosynthetic, additional; domains DHQ_synthase
- stvH (ASZ00154.1): NAHP synthase
- stvI (ASZ00155.1): shikimate dehydrogenase
- stvK (ASZ00156.1): AHBA synthase. predicted role: biosynthetic, additional; domain order Aminotran_1_2
- stvL (ASZ00157.1): oxidoreductase. predicted role: biosynthetic, additional
- stvM (ASZ00158.1): phosphoglycolate phosphatase. predicted role: biosynthetic, additional
- stvN (ASZ00159.1): AHBA kinase. predicted role: other
- stvP4 (ASZ00160.1): cytochrome P450. predicted role: biosynthetic, additional; domains p450
- stvO4 (ASZ00161.1): 3-(3-hydroxyphenyl)propionate hydroxylase. predicted role: biosynthetic, additional
- stvP5 (ASZ00162.1): cytochrome P450. predicted role: biosynthetic, additional; domains p450
- stvM2 (ASZ00163.1): SAM-dependent methyltransferase. predicted role: biosynthetic, additional
- stvM3 (ASZ00164.1): type 11 methyltransferase. predicted role: biosynthetic, additional; domain order oMT
- ASZ00165.1: ferredoxin. predicted role: other
- stvR1 (ASZ00166.1): LuxR family transcriptional regulator. predicted role: regulatory
- ASZ00167.1: hypothetical protein
- stvR2 (ASZ00168.1): putative OmpR family two component response regulator. predicted role: regulatory
- stvJ (ASZ00169.1): aminodehydroquinate dehydratase

References: PMID 28858479